Text mining of the figure suggests these Homo sapiens genes: MTOR, MICB, MICA, JAK1, IFNR

Caption: Summary diagram of our results. PSMA‐specific CAR‐modified NK92 cells were activated through the specific recognition of PSMA on PCa cells, and CAR NK‐92 cell expression of PD‐L1 was upregulated via the PI3K/AKT/mTOR signalling pathway, while C4‐2 cell expression of PD‐L1 was upregulated via the IFN‐γ‐mediated JAK1/2‐STAT1 pathway. On the one hand, atezolizumab potentiated CAR NK‐92 cell cytotoxicity by directly acting on PD‐L1 expressed on CAR NK‐92 cells; on the other hand, atezolizumab unleashed CD8+ T cells by blocking the canonical PD‐L1/PD‐1 axis; MICA/B, MHC class I chain‐related protein A and B; NKG2D, NK group 2 member D; PSMA, prostate‐specific membrane antigen
Paper: Combined treatment with anti‐PSMA CAR NK‐92 cell and anti‐PD‐L1 monoclonal antibody enhances the antitumour efficacy against castration‐resistant prostate cancer. Fangming Wang, et al. Clin Transl Med. 2022 Jun;12(6):e901. PMC9191826, F9
Pathway figure: Combined treatment with anti‐PSMA CAR NK‐92 cell and anti‐PD‐L1 monoclonal antibody enhances the antitumour efficacy against castration‐resistant prostate cancer
